Rv0669c (Neutral ceramidase, O06769), Mycobacterium tuberculosis H37Rv

Lipid metabolism enzyme curated in SwissLipids (SLP:000001155). Curated reactions: 11.

- Ceramide (d18:1(4E)) + H2O <= octadecasphing-4-enine + Fatty acids [RHEA:20858]
- H2O + Ceramide (d18:0) => octadecasphinganine + Fatty acids [RHEA:33552]
- H2O + Ceramide (t18:0) => 4-hydroxysphinganine + Fatty acids [RHEA:33556]
- N-(hexanoyl)-sphing-4-enine + H2O => hexanoate + octadecasphing-4-enine [RHEA:41296]
- N-(hexadecanoyl)-sphing-4-enine + H2O => octadecasphing-4-enine + hexadecanoate [RHEA:38892]
- H2O + N-(octadecanoyl)-sphing-4-enine => octadecanoate + octadecasphing-4-enine [RHEA:41280]
- N-(9Z-octadecenoyl)-sphing-4-enine + H2O => octadecasphing-4-enine + (9Z)-octadecenoate [RHEA:41300]
- N-(eicosanoyl)-sphing-4-enine + H2O => eicosanoate + octadecasphing-4-enine [RHEA:41276]
- N-(tetracosanoyl)-sphing-4-enine + H2O => tetracosanoate + octadecasphing-4-enine [RHEA:41284]
- N-(15Z-tetracosenoyl)-sphing-4-enine + H2O => (15Z)-tetracosenoate + octadecasphing-4-enine [RHEA:41268]
- H2O + Ceramide (d18:1(4E)) => octadecasphing-4-enine + Fatty acids [RHEA:20857]